# perilipin-5
KEGG ortholog K20255
Symbol: PLIN5

Pathways
- PPAR signaling pathway (map03320)

Genes in model organisms
- Homo sapiens (human): PLIN5
- Mus musculus (house mouse): Plin5
- Rattus norvegicus (rat): Plin5

References
- Dalen KT et al. LSDP5 is a PAT protein specifically expressed in fatty acid oxidizing tissues. Biochim Biophys Acta 1771:210-27 (2007) doi:10.1016/j.bbalip.2006.11.011
